Tryptophan Metabolism (SMP0002353, PW002442)

Organism: Saccharomyces cerevisiae
Category: Metabolite Pathway / Metabolic

Description
The tryptophan biosynthesis begins with chorismate interacting with a L-glutamine through a Anthranilate synthase resulting in the release of glutamic acid, pyruvic acid, hydrogen ion and 2-aminobenzoic acid. The latter compound reacts with a PRPP through an Anthranilate phosphoribosyltransferase resulting in the release of pyrophosphate and a N-5-phosphoribosyl anthranilate. The latter compound is isomerized through a N-5 phosphoribosylanthranilate isomerase resulting in the release of a 1-(2-carboxyphenylamino)-1-deoxy-D-ribulose 5-phosphate which then reacts with a hydrogen ion resulting in the release of water, carbon dioxide and indoleglycerol phosphate. The latter compound reacts with a tryptophan synthase resulting in the release of D-glyceraldehyde 3-phosphate and Indole. Indole reacts with L-serine through a tryptophan synthase resulting in the release of water and tryptophan. The degradation of tryptophan can occur in 2 ways: a) tryptophan reacting with an aromatic aminotransferase resulting in the release of indole 3 pyruvate which can then be transformed into indoleacetaldehyde through a pyruvate isozyme. Indoleacetaldehyde reacts with alcohol dehydrogenase resulting in a tryptophol B) tryptophan is consumed through the nicotinate biosynthesis

Steps
1. L-Glutamine + Chorismate => L-Glutamic acid + Hydrogen Ion + Pyruvic acid + 2-Aminobenzoic acid; catalyst: Anthranilate synthase component (TRP3, TRP2); EC 4.1.3.27
2. 2-Aminobenzoic acid + Phosphoribosyl pyrophosphate => N-(5-phosphoribosyl)-anthranilate + Pyrophosphate; catalyst: Anthranilate phosphoribosyltransferase (TRP4); EC 2.4.2.18
3. N-(5-phosphoribosyl)-anthranilate => 1-(2-carboxyphenylamino)-1-deoxy-D-ribulose 5-phosphate; catalyst: N-(5'-phosphoribosyl)anthranilate isomerase (TRP1); EC 5.3.1.24
4. 1-(2-carboxyphenylamino)-1-deoxy-D-ribulose 5-phosphate + Hydrogen Ion => Water + Indoleglycerol phosphate + Carbon dioxide
5. Indoleglycerol phosphate => D-Glyceraldehyde 3-phosphate + Indole; catalyst: Tryptophan synthase (TRP5); EC 4.2.1.20
6. L-Serine + Indole => Water + L-Tryptophan; catalyst: Tryptophan synthase (TRP5)
7. Oxoglutaric acid + L-Tryptophan => L-Glutamic acid + indole-3-pyruvate; catalyst: Aromatic/aminoadipate aminotransferase 1 (ARO8)
8. indole-3-pyruvate + Hydrogen Ion => Indoleacetaldehyde + Carbon dioxide; catalyst: pyruvate decarboxylase (PDC1, PDC5, PDC6)
9. Indoleacetaldehyde + NADH + Hydrogen Ion => Tryptophol + NAD; catalyst: alcohol dehydrogenase (ADH7, ADH6)
10. 2-Oxo-3-phenylpropanoic acid (Mixture oxo and keto) + L-Tryptophan => indole-3-pyruvate + L-Phenylalanine; catalyst: aromatic amino acid aminotransferase II (ARO9)
11. L-Tryptophan => N'-Formylkynurenine + Oxygen; catalyst: Indoleamine 2,3-dioxygenase (BNA2)
12. Water + N'-Formylkynurenine => Hydrogen Ion + L-Kynurenine + Formic acid; catalyst: Kynurenine formamidase (BNA7); EC 3.5.1.9
13. Water + L-Kynurenine => Hydrogen Ion + L-Alanine + 2-Aminobenzoic acid; catalyst: Kynureninase (BNA5)
14. Hydrogen Ion + Oxygen + NADPH + L-Kynurenine => Water + NADP + 3-hydroxy-L-kynurenine; catalyst: Kynurenine 3-monooxygenase (BNA4); EC 1.14.13.9
15. Water + 3-hydroxy-L-kynurenine => Hydrogen Ion + L-Alanine + 3-Hydroxyanthranilic acid; catalyst: Kynureninase (BNA5); EC 3.7.1.3
16. Oxygen + 3-Hydroxyanthranilic acid => Hydrogen Ion + 2-Amino-3-carboxymuconic acid semialdehyde; catalyst: 3-hydroxyanthranilate 3,4-dioxygenase (BNA1); EC 1.13.11.6

Proteins
Aromatic/aminoadipate aminotransferase 1 (ARO8, P53090); pyruvate decarboxylase 2 (PDC5, P16467); alcohol dehydrogenase subunit I (ADH7, P25377); Pyruvate decarboxylase isozyme 1 (PDC1, P06169); Pyruvate decarboxylase isozyme 3 (PDC6, P26263); alcohol dehydrogenase subunit 2 (ADH6, Q04894); Multifunctional tryptophan biosynthesis protein (TRP3, P00937); Anthranilate synthase component 1 (TRP2, P00899); N-(5'-phosphoribosyl)anthranilate isomerase (TRP1, P00912); Anthranilate phosphoribosyltransferase (TRP4, P07285); Tryptophan synthase (TRP5, P00931); aromatic amino acid aminotransferase II (ARO9, P38840); Kynurenine formamidase (BNA7, Q04066); Kynurenine 3-monooxygenase (BNA4, P38169); Indoleamine 2,3-dioxygenase (BNA2, P47125); Kynureninase (BNA5, Q05979); 3-hydroxyanthranilate 3,4-dioxygenase (BNA1, P47096)

Metabolites
1-(2-carboxyphenylamino)-1-deoxy-D-ribulose 5-phosphate; 2-Amino-3-carboxymuconic acid semialdehyde; 2-Aminobenzoic acid; 2-Oxo-3-phenylpropanoic acid (Mixture oxo and keto); 3-Hydroxyanthranilic acid; 3-hydroxy-L-kynurenine; Carbon dioxide; Chorismate; D-Glyceraldehyde 3-phosphate; Formic acid; Hydrogen Ion; Indole; Indoleacetaldehyde; Indoleglycerol phosphate; L-Alanine; L-Glutamic acid; L-Glutamine; L-Kynurenine; L-Phenylalanine; L-Serine; L-Tryptophan; N'-Formylkynurenine; N-(5-phosphoribosyl)-anthranilate; NAD; NADH; NADP; NADPH; Oxoglutaric acid; Oxygen; Phosphoribosyl pyrophosphate; Pyrophosphate; Pyruvic acid; Tryptophol; Water; indole-3-pyruvate

References
PMID 1943992, PMID 10790693, PMID 6323449, PMID 8432699, PMID 9169868, PMID 7941750, PMID 8196765, PMID 2428012, PMID 9169867, PMID 24374639, PMID 6248420, PMID 8154181, PMID 15087486, PMID 6276387, PMID 6282714